Regulon: YwzG regulon
Organism: Streptococcus pneumoniae TIGR4
Source: RegPrecise 3
Regulator type: Transcription factor
Regulation mode: repressor
Size: 3 genes in 1 operons
Method: comparative genomics reconstruction; positions are relative to the first gene's start codon
Biological process: Transport
Regulator family: PadR
Regulator locus tag: SP_0100
Regulog: YwzG - Streptococcaceae

Regulated operons:
Operon ywzG-lp_3217-lp_3218
  Site: TATATAAAAATTTTACACA at -110 (score 6.5)
  ywzG (SP_0100): Predicted transcriptional regulator, PadR family
  lp_3217 (SP_0099): Predicted integral membrane protein
  lp_3218 (SP_0098): Conserved hypothetical protein
